Possible Homo sapiens genes, matched automatically to the figure's text: JAK3, JAK1, JAK2, TYK2

Caption: In the canonical STAT3 signaling pathway, activation of cell surface growth factor and cytokine receptors induces specific tyrosine phosphorylation (small red circles) of receptor chains to create docking sites for the recruitment of latent cytoplasmic STAT3 (dark gray geometries), which contain SH-2 domains (shown as indentations) that recognize sites of tyrosine phosphorylation. After the recruitment of STAT3 to activated receptors, STAT3 becomes activated by phosphorylation (at Y705; see text for details). Phosphorylation of STAT3 can be catalyzed by the intrinsic tyrosine kinase activity of the activated growth factor receptor (green elongated ovals) or by the Janus kinase (JAK) that associates with activated cytokine receptors (blue elongated ovals). Phosphorylated STAT3 homodimerizes, via reciprocal intermolecular interactions between SH-2 domains and phosphorylation sites, and dimers translocate into the nucleus. Passage of dimers through the nuclear pore complex (red rings) is facilitated through interactions with importin α5, importin α7, and importin β; nuclear import of nonphosphorylated STAT3 may also occur by importin α3 (not shown). In the nucleus, STAT3 dimers bind to promoter elements of responsive target genes to regulate their transcription. See and for specific activators and targets of STAT3 activity.
Paper: STAT3 SIGNALING: Anticancer Strategies and Challenges. Paul A. Johnston, et al. Mol Interv. 2011 Feb;11(1):18-26. PMC3063716, F1
Pathway figure: STAT3 SIGNALING: Anticancer Strategies and Challenges
